# PIGA deficiency in GPI-anchor biosynthesis
KEGG network element N00757, Homo sapiens
Type: Variant

Definition:
PI+UDP-GlcNAc -- PIGA*

Steps:
Step 1: The mutant PIGA* fails to act on PI+UDP-GlcNAc (1-Phosphatidyl-D-myo-inositol+UDP-N-acetyl-D-glucosamine).

Variants:
* 5277v1  PIGA deficiency

Metabolites:
* 1-Phosphatidyl-D-myo-inositol (C01194)
* UDP-N-acetyl-D-glucosamine (G10610)

Genes:
* PIGA; phosphatidylinositol glycan anchor biosynthesis class A (GeneID 5277)

Network maps:
* GPI-anchor biosynthesis (nt06018)

Pathways:
* Glycosylphosphatidylinositol (GPI)-anchor biosynthesis (hsa00563)

Diseases:
* Inherited glycosylphosphatidylinositol deficiencies (H01489)
* Multiple congenital anomalies-hypotonia-seizures syndrome (H01486)

References:
* Johnston JJ et al. The phenotype of a germline mutation in PIGA: the gene somatically mutated in paroxysmal nocturnal hemoglobinuria. Am J Hum Genet 90:295-300 (2012) doi:10.1016/j.ajhg.2011.11.031
